# Vesicle-fusing ATPase (gene NSF, UniProt P46459, HMDBP01424, locus 17q21); also called N-ethylmaleimide-sensitive fusion protein, NEM-sensitive fusion protein, Vesicular-fusion protein NSF

Organism: Homo sapiens
EC: 3.6.4.6
Location: Cytoplasm
General function: Involved in binding
Specific function: Required for vesicle-mediated transport. Catalyzes the fusion of transport vesicles within the Golgi cisternae. Is also required for transport from the endoplasmic reticulum to the Golgi stack. Seem to function as a fusion protein required for the delivery of cargo proteins to all compartments of the Golgi stack independent of vesicle origin. Interaction with AMPAR subunit GRIA2 leads to influence GRIA2 membrane cycling (By similarity).
Domains: AAA; (PF00004), CDC48_2 (PF02933), CDC48_N (PF02359)

## Associated metabolites
Magnesium; Adenosine triphosphate; ADP; Phosphate; Water

## Pathways
GABAergic synapse (map04727); Synaptic vesicle cycle (map04721); Vasopressin-regulated water reabsorption (map04962)

## Gene Ontology
Biological process: regulation of exocytosis; potassium ion transport; positive regulation of receptor recycling; plasma membrane fusion; exocytosis; protein transport; synaptic transmission
Cellular component: Golgi stack; cytosol; plasma membrane; dendritic shaft
Function: atpase activity; serine-type endopeptidase activity; endopeptidase activity; peptidase activity, acting on l-amino acid peptides; peptidase activity; atpase activity, coupled; nucleoside-triphosphatase activity; atp-dependent peptidase activity; nucleotide binding; binding; catalytic activity; hydrolase activity; nucleoside binding; purine nucleoside binding; adenyl nucleotide binding; adenyl ribonucleotide binding; atp binding; pyrophosphatase activity; hydrolase activity, acting on acid anhydrides, in phosphorus-containing anhydrides; hydrolase activity, acting on acid anhydrides
Molecular function: ATPase activity, coupled; protein complex binding; ATP binding; metal ion binding
Process: macromolecule metabolic process; protein metabolic process; metabolic process; proteolysis

## References
PMID 14702039, PMID 15489334, PMID 16625196